photosynthesis light reactions (MetaCyc pathway; reactions matched in BKMS-react)

1. plastoquinol + 2 oxidized plastocyanin + 2 H+[side 1] = plastoquinone + 2 reduced plastocyanin + 4 H+[side 2]
   enzyme: plastoquinol-plastocyanin reductase (EC 7.1.1.6) [Arabidopsis thaliana petC]
   note: The reaction catalyzed by |FRAME: EC-7.1.1.6| is achieved by the Q-cycle. The Q-cycle can be divided into two halves.  In the first half, a molecule of |FRAME: Plastoquinols plastoquinol| transfers its electrons via bifurcation to two acceptors: the first electron is transferred to |FRAME: Plastocyanin-Reduced|, releasing a proton to the thylakoid lumen and forming a radical |FRAME: Semiplastoquinones semiplastoquinone|. The semiquinone radical donates the second electron to cytochrome b6, where it is transferred to a different |FRAME: PLASTOQUINONE plastoquinone| molecule, forming another |FRAME: Semiplastoquinones "semiplastoquinone radical"|. This sequence of events can be summarized by the following reaction:  |FRAME: RXN-22952|  In the second half of the cycle, another |FRAME: Plastoquinols plastoquinol| is processed in a similar manner. It too transfers its electrons via bifurcation to |FRAME: Plastocyanin-Reduced|, releasing a second proton to the thylakoid lumen and forming a radical |FRAME: Semiplastoquinones semiplastoquinone|. This radical transfers the second electron to cytochrome b6. However, at this point the second cycle differs from the first one, since the second electron reaches the semiquinone that formed during the first half cycle, resulting in its reduction to |FRAME: Plastoquinols plastoquinol|in a reaction that extracts two protons from the cytoplasmic side of the thylakoid membrane. This half cycle could be summarized as follows:  |FRAME: TRANS-RXN-509|; natural substrates, generic
   ids: KEGG R03817,R08409; MetaCyc PLASTOQUINOL--PLASTOCYANIN-REDUCTASE-RXN; BRENDA BR37057,BS453796
2. 2 H2O + 2 plastoquinone + 4 hnu = O2 + 2 plastoquinol
   enzyme: photosystem II (EC 1.10.3.9) [Arabidopsis thaliana psbA, psbD]
   note: natural substrates, generic
   ids: MetaCyc PSII-RXN; BRENDA BR49580
3. reduced plastocyanin + oxidized ferredoxin + hnu = oxidized plastocyanin + reduced ferredoxin
   enzyme: photosystem I (EC 1.97.1.12) [Arabidopsis thaliana psaA, psaB, psaC]
   note: natural substrates, generic, protein
   ids: MetaCyc RXN-15479; BRENDA BR49644
4. 2 reduced ferredoxin + NADP+ + H+ = 2 oxidized ferredoxin + NADPH
   enzyme: ferredoxin-NADP+ reductase (EC 1.18.1.2) [Escherichia coli K-12 fpr; Arabidopsis thaliana LFNR1, LFNR2, RFNR1, RFNR2; Bacillus subtilis subsp. subtilis str. 168 ycgT, yumC]; ferredoxin-NAD+ reductase (EC 1.18.1.3) [Escherichia coli K-12 hcaD]; adrenodoxin-NADP+ reductase (EC 1.18.1.6) [Homo sapiens FDXR; Mus musculus Fdxr; Saccharomyces cerevisiae S288C ARH1; Arabidopsis thaliana MFDR]
   note: natural substrates
   ids: KEGG R01195; MetaCyc 1.18.1.2-RXN; SABIO-RK 1432; BRENDA BR29163
Gene names in square brackets are Swiss-Prot proteins with that EC number.